MNXR197080: RXN-7485.c

Reaction: norathyriol + NADP(+) + H2O = H(+) + O2 + NADPH + gentisein
Mass and charge balanced.
Compounds:
- norathyriol (MNXM13837; chebi:7622), C13H8O6, charge 0, SMILES O=C1C2=C(C=C(O)C(O)=C2)OC2=C1C(O)=CC(O)=C2
- NADP(+) (MNXM5; chebi:58349), C21H25N7O17P3, charge -3, SMILES NC(=O)C1=CC=C[N+]([C@@H]2O[C@H](COP(=O)([O-])OP(=O)([O-])OC[C@H]3O[C@@H](N4C=NC5=C4N=CN=C5N)[C@H](OP(=O)([O-])[O-])[C@@H]3O)[C@@H](O)[C@H]2O)=C1
- H2O (WATER; mnx:WATER), H2O, charge 0, SMILES [H]O[H]
- H(+) (MNXM1; mnx:PROTON), H, charge 1, SMILES [H+]
- O2 (MNXM735438; chebi:15379), O2, charge 0, SMILES O=O
- NADPH (MNXM738702; chebi:57783), C21H26N7O17P3, charge -4, SMILES NC(=O)C1=CN([C@@H]2O[C@H](COP(=O)([O-])OP(=O)([O-])OC[C@H]3O[C@@H](N4C=NC5=C4N=CN=C5N)[C@H](OP(=O)([O-])[O-])[C@@H]3O)[C@@H](O)[C@H]2O)C=CC1
- gentisein (MNXM9537; chebi:5323), C13H8O5, charge 0, SMILES O=C1C2=CC(O)=CC=C2OC2=C1C(O)=CC(O)=C2

The same reaction in each source database:
- ModelSEED rxn24301 (RXN-7485.c): NADPH + O2 + H+ + Gentisein = H2O + NADP + Norathyriol
